Pathway figure: Expression Profiling Reveals Differential Gene Induction Underlying Specific and Non-Specific Memory for Pheromones in Mice
Paper: Expression Profiling Reveals Differential Gene Induction Underlying Specific and Non-Specific Memory for Pheromones in Mice. Sudarshan C. Upadhya, et al. Neurochem Int. ;59(6):787-803. PMC3206202, Fig. 9
Text mining of the figure suggests these Homo sapiens genes: TRA, BAD, BAX

Caption: Differential association of 14-3-3 mediated signaling among genes induced during BIPM compared to the genes induced during MIPM.Canonical pathway diagram representing 14-3-3 mediated signaling pathways matched to the network eligible genes induced during BIPM (A) and network eligible genes induced during MIPM (B). Mitogen-activated protein kinase 5 (ASK1), glial fibrillary acidic protein (GFAP), tubulin, microtubule-associated protein tau (Tau) and c-Fos show significant association with this pathway in BIPM dataset. Glial fibrillary acidic protein (GFAP), tubulin, glycogen synthase kinase 3 (GSK3A), protein kinase C (PKC) and tyrosine 3-monooxygenase/tryptophan 5-monooxygenase activation protein (14-3-3, YWHA1) show significant association with this pathway in the MIPM dataset. Red color nodes represent genes that appear in the bicuculline or mating dataset. Greater intensity of red represents a higher degree of upregulation.
